Caption: Blood-brain barrier breakdown and dysfunction in sporadic Alzheimer’s disease. Dynamic contrast-enhanced magnetic resonance imaging (DCE-MRI) has shown blood-brain barrier (BBB) breakdown in the hippocampus in individuals with mild cognitive impairment (MCI) and in different gray and white matter regions in early Alzheimer’s disease (AD), before brain atrophy and dementia occur. Microbleeds reflecting loss of cerebrovascular integrity and BBB breakdown have been shown by T2*-MRI and susceptibility-weighted imaging (SWI)-MRI during MCI stage, which progresses and augments through early stages of AD. Fluorodeoxyglucose positron emission tomography (FDG-PET) has indicated diminished BBB GLUT1 transporter activity mediating glucose uptake by the brain before brain atrophy, dementia, or amyloid-β (Aβ) pathology. Similarly, diminished active efflux ABCB1 (P-gp) BBB transporter activity was shown by verapamil-PET in early AD. Early BBB breakdown and vascular dysfunction in MCI and AD has been confirmed by some studies by elevated levels of vascular biomarkers in cerebrospinal fluid (CSF) and blood before Aβ and tau pathology, and dementia. Neuropathological (NP) analysis of mild and advanced AD cases confirmed accumulation of perivascular blood-derived deposits including, to name a few, fibrin(ogen), thrombin, red blood cells (RBC)-derived iron-containing products that all are potentially toxic for the neural tissue. In addition, pericyte degeneration, endothelial degeneration, and brain infiltration with circulating macrophages and neutrophils were associated with BBB breakdown of AD cases on NP analysis. Diminished expression levels of BBB GLUT1 and ABCB1 (P-gp) transporters have been shown by post mortem NP analysis of AD cases, as well as downregulation of Aβ BBB clearance receptors LRP1 and ABCB1, suggesting impaired Aβ clearance. Furthermore, APOE4 carriers develop accelerated BBB breakdown associated with activation of proinflammatory cyclophilin A (CypA)-matrix metalloproteinase-9 (MMP-9) pathway at the BBB, which degrades endothelial tight junction and basement membrane proteins enhancing BBB damage. How changes in BBB permeability as measured by advanced neuroimaging techniques in the living human brain relate to disrupted structural and functional connectivity as measured by diffusion-tensor imaging (DTI)-MRI and functional MRI (fMRI), and amyloid-PET and tau-PET findings remains unclear at present.
Paper: Blood-Brain Barrier: From Physiology to Disease and Back. Melanie D. Sweeney, et al. Physiol Rev. 2019 Jan 1;99(1):21-78. PMC6335099, F7
Pathway figure: Blood-brain barrier breakdown and dysfunction in sporadic Alzheimer’s disease
